Epg5 mouse PMID:34520306
GO-CAM causal activity model. Organism: Mus musculus.

Activities:
1. activity of Epg5 [mutant phenotype: PMID 34520306]
   occurs in: lung [PMID 34520306]
   is causally upstream of or within inflammatory response [mutant phenotype: PMID 34520306]

2. activity of Epg5 [mutant phenotype: PMID 34520306]
   occurs in: intestine [PMID 34520306]
   is causally upstream of or within inflammatory response [mutant phenotype: PMID 34520306]

3. activity of Epg5 [mutant phenotype: PMID 34520306]
   is causally upstream of or within defense response to virus [mutant phenotype: PMID 34520306]

4. activity of Epg5 [mutant phenotype: PMID 34520306]
   is causally upstream of or within gene expression [mutant phenotype: PMID 34520306]

5. activity of Epg5 [mutant phenotype: PMID 34520306]
   is causally upstream of or within response to type III interferon [mutant phenotype: PMID 34520306]

6. activity of Epg5 [mutant phenotype: PMID 34520306]
   is causally upstream of or within host-mediated modulation of intestinal microbiota composition [mutant phenotype: PMID 34520306]

Gene products: Epg5